Organism: Lactobacillus salivarius subsp. salivarius UCC118
Source: RegPrecise 3
Regulator type: RNA regulatory element
Size: 1 genes in 1 operons
Method: comparative genomics reconstruction; positions are relative to the first gene's start codon

Regulated operons:
Operon folT
  Element: CTAAGGGGTAGGAAT... at -164 (score 34.5)
  folT (LSL_1584): Substrate-specific component FolT of folate ECF transporter

Regulon: THF regulon
Biological process: Folate metabolism
Effector: Tetrahydrofolate
Regulator family: RF01831
Regulog: THF - Lactobacillaceae
